Pathway figure: Metabolic Network Mediating the Cycling of Succinate, a Product of ROS Detoxification into Alpha-Ketoglutarate, an Antioxidant
Paper: A Metabolic Network Mediating the Cycling of Succinate, a Product of ROS Detoxification into α-Ketoglutarate, an Antioxidant. Félix Legendre, et al. Antioxidants (Basel). 2022 Mar;11(3):560. PMC8945261, F5

Caption: Schematic representation of the metabolic pathway used by P. fluorescens to combat sulfur starvation. The dicarboxylic acid is regenerated into KG by SSADH and KGDC. The enzymes ICL and FRD contribute to the succinate pool of succinate while GDC and GABAT maintain SSA homeostasis. ICL = isocitrate lyase, FRD = fumarate reductase, SSADH = succinate semialdehyde dehydrogenase, SDH = succinate dehydrogenase, KGDC = α-ketoglutarate decarboxylase, GABAT = GABA transaminase, GDC = glutamate decarboxylase, GDH = glutamate dehydrogenase, KG = α- ketoglutarate, SSA = succinate semialdehyde. = Cycle producing KG from glutamate, = Regeneration of KG from succinate, the product of ROS detoxification.
